Warfarin (part 2 of 2)
Homo sapiens, Comparative Toxicogenomics Database, MeSH D014859

- UGT1A10 protein results in increased metabolism of Warfarin (PMID 19408964)
- [UGT1A10 protein results in increased metabolism of Warfarin] which results in increased chemical synthesis of Glucuronides (PMID 19408964)
- Warfarin binds to and results in increased activity of UGT1A3 protein (PMID 25393417)
- [Warfarin binds to and results in increased activity of UGT1A3 protein] which results in increased glucuronidation of Vorinostat (PMID 25393417)
- Warfarin promotes the reaction [UGT1A3 protein results in increased glucuronidation of Vorinostat] (PMID 25393417)
- Warfarin affects the reaction [UGT1A7 protein results in increased glucuronidation of Hymecromone] (PMID 25393417)
- Warfarin binds to and affects the activity of UGT1A7 protein (PMID 25393417)
- [Warfarin binds to and affects the activity of UGT1A7 protein] which affects the glucuronidation of Hymecromone (PMID 25393417)
- Warfarin affects the reaction [UGT1A9 protein results in increased glucuronidation of Propofol] (PMID 25393417)
- Warfarin binds to and affects the activity of UGT1A9 protein (PMID 25393417)
- [Warfarin binds to and affects the activity of UGT1A9 protein] which affects the glucuronidation of Propofol (PMID 25393417)
- Warfarin binds to and results in decreased activity of UGT2B17 protein (PMID 25393417)
- [Warfarin binds to and results in decreased activity of UGT2B17 protein] which results in decreased glucuronidation of Vorinostat (PMID 25393417)
- Warfarin inhibits the reaction [UGT2B17 protein results in increased glucuronidation of Vorinostat] (PMID 25393417)
- Warfarin binds to and results in decreased activity of UGT2B7 protein (PMID 25393417)
- [Warfarin binds to and results in decreased activity of UGT2B7 protein] which results in decreased glucuronidation of Zidovudine (PMID 25393417)
- Warfarin inhibits the reaction [UGT2B7 protein results in increased glucuronidation of Zidovudine] (PMID 25393417)
- VDR gene SNP affects the susceptibility to Warfarin (PMID 28262345, 29298995)
- epigallocatechin gallate promotes the reaction [Warfarin inhibits the reaction [Hydrogen Peroxide results in increased expression of VEGFA mRNA]] (PMID 36162953)
- epigallocatechin gallate promotes the reaction [Warfarin inhibits the reaction [Hydrogen Peroxide results in increased expression of VEGFA protein]] (PMID 36162953)
- VEGFA gene SNP affects the susceptibility to Warfarin (PMID 31068094)
- Warfarin inhibits the reaction [Hydrogen Peroxide results in increased expression of VEGFA mRNA] (PMID 36162953)
- Warfarin inhibits the reaction [Hydrogen Peroxide results in increased expression of VEGFA protein] (PMID 36162953)
- VKORC1 3' UTR results in decreased susceptibility to Warfarin (PMID 16676068)
- VKORC1 3' UTR SNP affects the susceptibility to Warfarin (PMID 31973625)
- VKORC1 affects the susceptibility to Warfarin (PMID 22907842, 31173123)
- VKORC1 alternative form affects the susceptibility to Warfarin (PMID 36789833)
- VKORC1 gene affects the susceptibility to Warfarin (PMID 15630486, 19207028)
- VKORC1 gene mutant form affects the susceptibility to Warfarin (PMID 16879214, 20354686, 20553802)
- VKORC1 gene mutant form results in decreased susceptibility to Warfarin (PMID 14765194, 18266023, 25885753)
- VKORC1 gene polymorphism affects the abundance of Warfarin (PMID 25986145)
- VKORC1 gene polymorphism affects the susceptibility to Warfarin (PMID 15578879, 15930419, 16270629)
- VKORC1 gene polymorphism results in decreased metabolism of Warfarin (PMID 20073138)
- VKORC1 gene polymorphism results in decreased susceptibility to Warfarin (PMID 17961434, 18030307, 18034619)
- VKORC1 gene SNP affects the susceptibility to Warfarin (PMID 20833655, 20854800, 21176721)
- VKORC1 intron polymorphism affects the susceptibility to Warfarin (PMID 15358623, 18523153)
- VKORC1 intron polymorphism results in increased susceptibility to Warfarin (PMID 16676068)
- VKORC1 intron SNP affects the susceptibility to Warfarin (PMID 18240904)
- VKORC1 polymorphism affects the susceptibility to Warfarin (PMID 17510308, 20072124, 20339978)
- VKORC1 promoter polymorphism affects the susceptibility to Warfarin (PMID 18523153, 22571356)
- VKORC1 promoter SNP affects the susceptibility to Warfarin (PMID 32669629)
- VKORC1 protein affects the metabolism of Warfarin (PMID 20073138)
- VKORC1 protein affects the susceptibility to Warfarin (PMID 17456829, 17995970, 19752777)
- VKORC1 protein polymorphism affects the susceptibility to Warfarin (PMID 22266406, 23800980, 24601977)
- VKORC1 protein results in increased susceptibility to Warfarin (PMID 17049586, 17111199, 17387222)
- VKORC1 protein SNP affects the susceptibility to Warfarin (PMID 23571513)
- VKORC1 results in increased susceptibility to Warfarin (PMID 20420818)
- VKORC1 SNP affects the susceptibility to Warfarin (PMID 24966969, 28079798)
- Warfarin binds to and results in decreased activity of VKORC1 protein (PMID 29581108)
- Warfarin inhibits the reaction [VKORC1 protein results in increased reduction of Vitamin K 1] (PMID 29581108)
- Warfarin inhibits the reaction [VKORC1 protein results in increased reduction of vitamin K1 oxide] (PMID 23928358, 29581108)
- Warfarin affects the reaction [VKORC1L1 protein results in increased reduction of vitamin K1 oxide] (PMID 23928358)
- Warfarin binds to and results in decreased activity of VKORC1L1 protein (PMID 29581108)
- Warfarin inhibits the reaction [VKORC1L1 protein results in increased metabolism of vitamin K1 oxide] (PMID 23710884)
- Warfarin inhibits the reaction [VKORC1L1 protein results in increased reduction of Vitamin K 1] (PMID 29581108)
- Warfarin inhibits the reaction [VKORC1L1 protein results in increased reduction of vitamin K1 oxide] (PMID 29581108)

Effects on cell and tissue processes:
- Warfarin inhibits the reaction [GAS6 protein results in increased activation of protein kinase B activity], in Pancreas, Cell Line, Tumor (PMID 26206560)
- Warfarin results in decreased activation of protein kinase B activity, in Pancreas, Cell Line, Tumor (PMID 26206560)
- SOX5 protein inhibits the reaction [Warfarin results in increased alkaline phosphatase activity], in Aortic Valve, Cells, Cultured (PMID 34520801)
- Warfarin results in increased alkaline phosphatase activity, in Aortic Valve, Cells, Cultured (PMID 34520801)
- Vitamin K 1 inhibits the reaction [Warfarin promotes the reaction [Calcium Oxalate results in increased apoptotic process]], in Kidney Tubules, Proximal, Cell Line, Transformed (PMID 31639794)
- Warfarin promotes the reaction [Calcium Oxalate results in increased apoptotic process], in Kidney Tubules, Proximal, Cell Line, Transformed (PMID 31639794)
- Menthol inhibits the reaction [Warfarin results in decreased blood coagulation], in Blood (PMID 24594507)
- Rifampin inhibits the reaction [Warfarin results in decreased blood coagulation], in Blood (PMID 24594507)
- Warfarin results in decreased blood coagulation, in Blood (PMID 24594507)
- Warfarin results in decreased blood coagulation, in Plasma (PMID 25325928)
- Warfarin promotes the reaction [Calcitriol results in increased bone mineralization], in Osteoblasts, Cell Line (PMID 23589129)
- SOX5 protein inhibits the reaction [[Warfarin affects calcium ion homeostasis] which results in increased abundance of Calcium], in Aortic Valve, Cells, Cultured (PMID 34520801)
- Warfarin affects calcium ion homeostasis, in Aortic Valve, Cells, Cultured (PMID 34520801)
- [Warfarin affects calcium ion homeostasis] which results in increased abundance of Calcium, in Aortic Valve, Cells, Cultured (PMID 34520801)
- Vitamin K 1 inhibits the reaction [[Warfarin co-treated with Calcium Oxalate] results in decreased cellular metabolic process], in Kidney Tubules, Proximal, Cell Line, Transformed (PMID 31639794)
- [Warfarin co-treated with Calcium Oxalate] results in decreased cellular metabolic process, in Kidney Tubules, Proximal, Cell Line, Transformed (PMID 31639794)
- Warfarin results in increased cellular response to inorganic substance, in Aortic Valve, Stromal Cells, Cells, Cultured (PMID 30963258)
- [Warfarin results in increased cellular response to inorganic substance] which results in increased susceptibility to Phosphates, in Aortic Valve, Stromal Cells, Cells, Cultured (PMID 30963258)
- Warfarin affects DNA methylation on cytosine within a CG sequence, in Blood Cells (PMID 29724296)
- [sodium arsenite affects heterocycle metabolic process] which results in increased abundance of Warfarin, in Hep G2 Cells (PMID 38734222)
- Vitamin K 1 inhibits the reaction [Warfarin promotes the reaction [[Calcium Oxalate affects monoatomic ion homeostasis] which results in increased abundance of Calcium]], in Kidney Tubules, Proximal, Cell Line, Transformed (PMID 31639794)
- Warfarin promotes the reaction [[Calcium Oxalate affects monoatomic ion homeostasis] which results in increased abundance of Calcium], in Kidney Tubules, Proximal, Cell Line, Transformed (PMID 31639794)
- epigallocatechin gallate promotes the reaction [Warfarin inhibits the reaction [Hydrogen Peroxide results in increased negative regulation of cell population proliferation]], in Human Umbilical Vein Endothelial Cells (PMID 36162953)
- HIF1A protein promotes the reaction [epigallocatechin gallate promotes the reaction [Warfarin inhibits the reaction [Hydrogen Peroxide results in increased negative regulation of cell population proliferation]]], in Human Umbilical Vein Endothelial Cells (PMID 36162953)
- [1,3-cyclohexanedione analog results in increased negative regulation of monooxygenase activity] which results in decreased oxidation of Warfarin, in Microsomes, Liver (PMID 28726718)
- [[1,3-cyclohexanedione analog results in increased negative regulation of monooxygenase activity] which results in decreased oxidation of Warfarin] which results in decreased chemical synthesis of 7-hydroxywarfarin, in Microsomes, Liver (PMID 28726718)
- [[Acetylcysteine co-treated with N(alpha)-acetyllysine] results in increased negative regulation of monooxygenase activity] which results in decreased oxidation of Warfarin, in Microsomes, Liver (PMID 28726718)
- [[[Acetylcysteine co-treated with N(alpha)-acetyllysine] results in increased negative regulation of monooxygenase activity] which results in decreased oxidation of Warfarin] which results in decreased chemical synthesis of 7-hydroxywarfarin, in Microsomes, Liver (PMID 28726718)
- [Dithiothreitol results in increased negative regulation of monooxygenase activity] which results in decreased oxidation of Warfarin, in Microsomes, Liver (PMID 28726718)
- [[Dithiothreitol results in increased negative regulation of monooxygenase activity] which results in decreased oxidation of Warfarin] which results in decreased chemical synthesis of 7-hydroxywarfarin, in Microsomes, Liver (PMID 28726718)
- [Mercaptoethanol results in increased negative regulation of monooxygenase activity] which results in decreased oxidation of Warfarin, in Microsomes, Liver (PMID 28726718)
- [[Mercaptoethanol results in increased negative regulation of monooxygenase activity] which results in decreased oxidation of Warfarin] which results in decreased chemical synthesis of 7-hydroxywarfarin, in Microsomes, Liver (PMID 28726718)
- [morpholine results in increased negative regulation of monooxygenase activity] which results in decreased oxidation of Warfarin, in Microsomes, Liver (PMID 28726718)
- [[morpholine results in increased negative regulation of monooxygenase activity] which results in decreased oxidation of Warfarin] which results in decreased chemical synthesis of 7-hydroxywarfarin, in Microsomes, Liver (PMID 28726718)
- [N-methylpiperidine results in increased negative regulation of monooxygenase activity] which results in decreased oxidation of Warfarin, in Microsomes, Liver (PMID 28726718)
- [[N-methylpiperidine results in increased negative regulation of monooxygenase activity] which results in decreased oxidation of Warfarin] which results in decreased chemical synthesis of 7-hydroxywarfarin, in Microsomes, Liver (PMID 28726718)
- [thiocyanate results in increased negative regulation of monooxygenase activity] which results in decreased oxidation of Warfarin, in Microsomes, Liver (PMID 28726718)
- [[thiocyanate results in increased negative regulation of monooxygenase activity] which results in decreased oxidation of Warfarin] which results in decreased chemical synthesis of 7-hydroxywarfarin, in Microsomes, Liver (PMID 28726718)
- [tris(2-carboxyethyl)phosphine results in increased negative regulation of monooxygenase activity] which results in decreased oxidation of Warfarin, in Microsomes, Liver (PMID 28726718)
- [[tris(2-carboxyethyl)phosphine results in increased negative regulation of monooxygenase activity] which results in decreased oxidation of Warfarin] which results in decreased chemical synthesis of 7-hydroxywarfarin, in Microsomes, Liver (PMID 28726718)
- Warfarin results in increased positive regulation of apoptotic process, in Pancreas, Cell Line, Tumor (PMID 26206560)
- AXL protein promotes the reaction [Warfarin results in decreased positive regulation of cell migration], in Pancreas, Cell Line, Tumor (PMID 26206560)
- Warfarin results in decreased positive regulation of cell migration, in Pancreas, Cell Line, Tumor (PMID 26206560)
- AXL protein promotes the reaction [Warfarin results in decreased positive regulation of cell population proliferation], in Pancreas, Cell Line, Tumor (PMID 26206560)
- epigallocatechin gallate promotes the reaction [Warfarin inhibits the reaction [Hydrogen Peroxide results in increased positive regulation of cell population proliferation]], in Human Umbilical Vein Endothelial Cells (PMID 36162953)
- HIF1A protein promotes the reaction [epigallocatechin gallate promotes the reaction [Warfarin inhibits the reaction [Hydrogen Peroxide results in increased positive regulation of cell population proliferation]]], in Human Umbilical Vein Endothelial Cells (PMID 36162953)
- Warfarin inhibits the reaction [Hydrogen Peroxide results in increased positive regulation of cell population proliferation], in Human Umbilical Vein Endothelial Cells (PMID 36162953)
- Warfarin results in decreased positive regulation of cell population proliferation, in Pancreas, Cell Line, Tumor (PMID 26206560)
- [Hydrogen Peroxide co-treated with Warfarin] results in increased positive regulation of cellular response to oxidative stress, in Human Umbilical Vein Endothelial Cells (PMID 36162953)
- Warfarin results in decreased positive regulation of epithelial to mesenchymal transition, in Pancreas, Cell Line, Tumor (PMID 26206560)
- [Ethylmaleimide results in increased positive regulation of monooxygenase activity] which results in increased oxidation of Warfarin, in Microsomes, Liver (PMID 28726718)
- [[Ethylmaleimide results in increased positive regulation of monooxygenase activity] which results in increased oxidation of Warfarin] which results in increased chemical synthesis of 7-hydroxywarfarin, in Microsomes, Liver (PMID 28726718)
- [N-methylmaleimide results in increased positive regulation of monooxygenase activity] which results in increased oxidation of Warfarin, in Microsomes, Liver (PMID 28726718)
- [[N-methylmaleimide results in increased positive regulation of monooxygenase activity] which results in increased oxidation of Warfarin] which results in increased chemical synthesis of 7-hydroxywarfarin, in Microsomes, Liver (PMID 28726718)
- Warfarin results in increased positive regulation of necrotic cell death, in Pancreas, Cell Line, Tumor (PMID 26206560)
- epigallocatechin gallate promotes the reaction [Warfarin inhibits the reaction [Hydrogen Peroxide results in increased positive regulation of reactive oxygen species biosynthetic process]], in Human Umbilical Vein Endothelial Cells (PMID 36162953)
- HIF1A protein promotes the reaction [epigallocatechin gallate promotes the reaction [Warfarin inhibits the reaction [Hydrogen Peroxide results in increased positive regulation of reactive oxygen species biosynthetic process]]], in Human Umbilical Vein Endothelial Cells (PMID 36162953)
- Warfarin inhibits the reaction [Hydrogen Peroxide results in increased positive regulation of reactive oxygen species biosynthetic process], in Human Umbilical Vein Endothelial Cells (PMID 36162953)
- Warfarin results in decreased positive regulation of vasculogenesis, in Pancreas, Cell Line, Tumor (PMID 26206560)
- [CYP4F2 gene polymorphism affects the susceptibility to Warfarin] which affects regulation of blood coagulation, in Blood (PMID 26877068)
- Warfarin results in increased response to antineoplastic agent, in Pancreas, Cell Line, Tumor (PMID 26206560)
- [Warfarin results in increased response to antineoplastic agent] which results in increased susceptibility to Gemcitabine, in Pancreas, Cell Line, Tumor (PMID 26206560)
- [Amiodarone affects response to xenobiotic stimulus] which affects the susceptibility to Warfarin, in Tissues (PMID 31854268)
- Warfarin results in decreased xenobiotic glucuronidation, in Microsomes, Liver (PMID 25393417)
- [Warfarin results in decreased xenobiotic glucuronidation] which results in decreased glucuronidation of Zidovudine, in Microsomes, Liver (PMID 25393417)
- [CYP4F2 gene polymorphism affects xenobiotic metabolic process] which affects the abundance of Warfarin, in Plasma (PMID 31053296)
- [Tobacco Smoke Pollution affects xenobiotic metabolic process] which affects the abundance of and results in increased susceptibility to Warfarin, in Blood (PMID 25986145)
